MNXR105520: Amino Acid-Polyamine-Organocation (APC)

Reaction: L-alanine [side 1] + L-tyrosine [side 2] = L-alanine [side 2] + L-tyrosine [side 1]
Mass and charge balanced. Transport between compartments.
EC numbers: 2.A.3.8.1

The same reaction in each source database:
- BiGG r1563 (Amino Acid-Polyamine-Organocation (APC)): L-Alanine [cytosol] + L-Tyrosine [extracellular] = L-Tyrosine [cytosol] + L-Alanine [extracellular]
- VMH r1563: L-alanine [extracellular] + L-tyrosine [cytosol] => L-alanine [cytosol] + L-tyrosine [extracellular]
